Pathway figure: Decorin and biglycan participate in multiple signaling pathways of innate and adaptive immune responses
Paper: Small leucine rich proteoglycans in host immunity and renal diseases. Wei Zou, et al. J Cell Commun Signal. 2019 Dec;13(4):463-471. PMC6946788, F2
Automatic matches of the figure's words to Homo sapiens gene names (unchecked): TGFB1, TLR2, MIR21, NOX1, NLRP3, MYD88, EPO, IL1B

Caption: Decorin and biglycan participate in multiple signaling pathways of innate and adaptive immune responses. As endogenous ligands for TLR 4 and TLR 2, decorin and biglycan stimulate macrophages to produce TNF α, IL-12, and MIP 2. In addition, biglycan itself can activate macrophages and activated macrophages will synthesize and secrete biglycan. Via the cooperativity of TLR2/TLR4 and P2X receptor biglycan is involved in the activation of NLRP3 inflammasome leading to the secretion of mature IL-1 β. IL-1 β production is also fine-tuned by biglycan through TLR 2/4-NOX 1/4 -ROS and TLR 4-TRIF/MyD88-NOX 2 axes. Also through TLR2 biglycan induces HIF-2α expression resulting in increased erythropoietin production and subsequent enhanced production of erythrocytes. Recent studies indicated that TGF-β-miR 21- PDCD 4-IL 10 signaling pathway participated in the post-transcriptional inhibition of IL-10 expression by biglycan. By inducing the secretion of RANTES, MCP-1, and MIP-1 α biglycan chemoattracted T cells to the sites of inflammation through TLR 2/4 signaling. TLR, toll-like receptor; TNF α, tumor necrosis factor α; MIP, macrophage inflammatory protein; NLRP3, NLR family, pyrin domain containing 3; NOX, NADPH oxidases; ROS, reactive oxygen species; TRIF: TIR-domain-containing adaptor-inducing interferon; MyD: myeloid differentiation factor; RANTES: regulated upon activation, normal T cell expressed and secreted; HIF-2 α: hypoxia-inducible factor 2α; TGF, transforming growth factor; miR, micro-RNA; PDCD: programmed cell death protein; MCP-1, monocyte chemoattractant protein-1
